Caption: P(3HB-co-3M2MP) and P(3M2MP) biosynthetic pathway.
Paper: Poly(3-mercapto-2-methylpropionate), a Novel α-Methylated Bio-Polythioester with Rubber-like Elasticity, and Its Copolymer with 3-hydroxybutyrate: Biosynthesis and Characterization. Lucas Vinicius Santini Ceneviva, et al. Bioengineering (Basel). 2022 May;9(5):228. PMC9137767, F1
Pathway figure: Poly(3-mercapto-2-methylpropionate), a Novel Alpha-Methylated Bio-Polythioester with Rubber-like Elasticity, and Its Copolymer with 3-hydroxybutyrate: Biosynthesis and Characterization
